Text mining of the figure suggests these Homo sapiens genes: APP, SUCLA2, GRIN1, GRIN2A, GRIN2B, GRIN2C, GRIN2D, GRIN3A, GRIN3B, PTPN5, PPP1R1B, PPA1, NPY4R, NPY4R2, ACTA1, ACTA2, ACTB, ACTC1, ACTG1, ACTG2, CFL1, CFL2, DSTN, NCKIPSD, MAPK3, MAPK1, FYN

Caption: STriatal-enriched protein tyrosine phosphatase dysregulation in Alzheimer’s disease. Both protein level and activity of STEP are implicated in Alzheimer’s disease, and are thought to be the result of increased Aβ. Increased soluble Aβ levels precede the appearance of cognitive impairments. Aβ activation of α7nAChRs, together with glutamatergic NMDAR stimulation, increased calcium influx which then activates PP2B/DARPP-32/PP1 pathway leading to the dephosphorylation and activation of STEP. On the other hand, Aβ can also inhibit the proteasomal degradation of STEP leading to accumulation of STEP. These together lead to increased level of active STEP which aberrantly dephosphorylates its substrates. Dephosphorylation of SPIN90 by STEP also leads to the dissociation of SPIN90 from cofilin, leading to the activation of cofilin which then depolymerizes F-actin to G-actin. These events, together with the inactivation of other STEP substrates, and AMPA and NMDA receptors’ internalization, lead to dendritic spine and synapse loss resulting in the learning and memory and cognitive impairments seen in AD. Aβ-induced alterations in PKA/Akt/CREB pathway result in deficient BDNF/TrkB signaling, which in turn, contributes to the synapses loss and synaptic plasticity and cognitive deficits, via impairing the degradation of STEP.
Paper: The Implication of STEP in Synaptic Plasticity and Cognitive Impairments in Alzheimer’s Disease and Other Neurological Disorders. Yacoubou Abdoul Razak Mahaman, et al. Front Cell Dev Biol. 2021;9:680118. PMC8236946, F4
Pathway figure: Implication of STEP in Synaptic Plasticity and Cognitive Impairments in Alzheimer’s Disease and Other Neurological Disorders
